# MET
Organism: Homo sapiens
Identifier: P08581
Protein name: Hepatocyte growth factor receptor

Regulation collected from pathway and interaction resources:
1. MET (Hepatocyte growth factor receptor) activates MET [DIP, HINT, HPRD, HPRD-phos, IntAct, Kinexus, NetPath, PhosphoSite, SIGNOR, dbPTM, iPTMnet, phosphoELM; PMID 16537482, 20624990, 17662939, 18055465, 18763753, 19059779, 20802513, 21454604, 21697284, 23773865, 23794705, 26285778, 27355974, 28827556, 30898885, 30930049, 33488978, 35987508, 37343272, 37806493, 17192257, 18452278, 18669648, 18691976, 20068231, 1655405, 1655790, 10069803, 1247597, 12475979, 15475459, 7513258, 7687741, 7708691, 7731718, 7961992, 8302603, 8662889, 9252406, 9444958, 9826708, 11733063, 15735664, 18083107, 19369195, 19534553, 8208547]
2. HGF (Hepatocyte growth factor) activates MET [BEL-Large-Corpus, BioGRID, CellCall, CellChatDB, CellPhoneDB, CellTalkDB, Cui2007, DIP, DLRP, Fantom5, Guide2Pharma, HINT, HPMR, HPRD, ICELLNET, IntAct, KEGG, KEGG-MEDICUS, Lit-BM-17, REACH, Ramilowski2015, SIGNOR, SPIKE, STRING, SignaLink3, Sparser, UniProt, Wang, connectomeDB2020, iTALK, scConnect; PMID 1655405, 28475121, 1846706, 15167892, 18495663, 16537482, 17804794, 20624990, 15161915, 17981115, 23882082, 24859116, 34210960, 8380735, 15218027, 22897854, 19433454, 16397249, 17667909, 20178463, 22001117, 24362531, 27147579, 28534512, 34064863, 37450419, 14685170, 17145710, 23331499]
3. ABL1 (Tyrosine-protein kinase ABL1) activates MET [HPRD, Kinexus, PhosphoSite, Wang, iPTMnet, phosphoELM; PMID 10069803, 12475979, 15475459, 7513258, 7687741, 7708691, 7731718, 7961992, 8662889, 9252406, 9444958, 9826708, 10490849, 10506185, 11741535, 12766170, 21777671, 7838524, 8547236, 8906793, 9242692, 9391119]
4. MST1R (Macrophage-stimulating protein receptor) activates MET [BEL-Large-Corpus, HPRD, PhosphoSite, Wang, iPTMnet, phosphoELM; PMID 12611639, 12746450, 14559966, 15475459, 1655790, 16849525, 16914575, 17967179, 19450681, 21247903, 21455220, 21496277, 23618918, 26670562, 33727228, 33839159, 8208547, 8302603, 10871856]
5. PRKCE (Protein kinase C epsilon type) inhibits MET [ACSN, BEL-Large-Corpus, HPRD, PhosphoPoint, PhosphoSite, Wang, iPTMnet, phosphoELM; PMID 11313945, 11447289, 11940581, 12040186, 12845332, 14585353, 15567848, 16488589, 17496910, 19568798, 19615955, 21386996, 6321473, 8321321, 15075332, 7925482, 8294430, 94124523, 15212693]
6. PRKCA (Protein kinase C alpha type) inhibits MET [ACSN, HPRD, Kinexus, NetworKIN, PhosphoSite, SIGNOR, Wang, iPTMnet, phosphoELM; PMID 11313945, 11447289, 11940581, 12040186, 12845332, 14585353, 15567848, 16488589, 17496910, 19568798, 19615955, 21386996, 6321473, 8321321, 15075332, 17570479, 8294430, 94124523]
7. PRKCD (Protein kinase C delta type) inhibits MET [ACSN, HPRD, Kinexus, PhosphoSite, iPTMnet, phosphoELM; PMID 11313945, 11447289, 11940581, 12040186, 12845332, 14585353, 15567848, 16488589, 17496910, 19568798, 19615955, 21386996, 6321473, 8321321, 15075332, 7925482, 8294430, 94124523]
8. CBL (E3 ubiquitin-protein ligase CBL) activates (majority of sources) or inhibits MET [ACSN, BioGRID, DOMINO, HINT, HPRD, IntAct, KEGG, LMPID, Lit-BM-17, NCI-PID, REACH, SIGNOR, SPIKE, SignaLink3, Sparser, Wang; PMID 10514377, 17635922, 17533376, 19450681, 35309168, 11894096, 15123609, 18273061, 21163258, 21222362, 25241761, 16397241, 19433454, 11741535, 18672314, 20331976, 23331499]
9. PRKCZ (Protein kinase C zeta type) inhibits MET [ACSN, Kinexus, Wang; PMID 11313945, 11447289, 11940581, 12040186, 12845332, 14585353, 15567848, 16488589, 17496910, 19568798, 19615955, 21386996, 6321473, 8321321, 15075332]
10. PRKCB (Protein kinase C beta type) inhibits MET [ACSN, HPRD, PhosphoSite, Wang, phosphoELM; PMID 11313945, 11447289, 11940581, 12040186, 12845332, 14585353, 15567848, 16488589, 17496910, 19568798, 19615955, 21386996, 6321473, 8321321]
11. PRKCG (Protein kinase C gamma type) inhibits MET [ACSN, HPRD, PhosphoSite, phosphoELM; PMID 11313945, 11447289, 11940581, 12040186, 12845332, 14585353, 15567848, 16488589, 17496910, 19568798, 19615955, 21386996, 6321473, 8321321]
12. SRC (Proto-oncogene tyrosine-protein kinase Src) inhibits MET [BioGRID, HINT, HPRD, IntAct, Li2012, Lit-BM-17, NCI-PID, NetworKIN, Wang; PMID 9837958, 20624308, 24034250, 35405500, 24728074, 17570479, 12941962, 19881549]
13. GAB1 (GRB2-associated-binding protein 1) acts on MET [Cui2007, HINT, HPRD, NCI-PID, SPIKE, Sparser, Wang; PMID 10913131, 11894096, 10734310, 10995442, 18073207, 20072648, 14685170]
14. EGFR (Epidermal growth factor receptor) acts on MET [BioGRID, HINT, HPRD, IntAct, PhosphoPoint; PMID 21918175, 24362532, 20624308, 23866081, 26551075, 10722725]
15. PPP2CB (Serine/threonine-protein phosphatase 2A catalytic subunit beta isoform) acts on MET [ACSN, Kinexus; PMID 10995457, 16680151, 18039929, 18042541, 18588945, 15075332]
16. CASP3 (Caspase-3) acts on MET [ACSN, HPRD; PMID 16455648, 17613518, 19900451, 9390557, 15542841]
17. PTPN1 (Tyrosine-protein phosphatase non-receptor type 1) inhibits MET [DEPOD, HINT, IntAct, KEGG, Lit-BM-17, NCI-PID, Reactome, SIGNOR, SPIKE, Wang; PMID 18819921, 16537444, 18579758, 22789536, 29920310]
18. HGS (Hepatocyte growth factor-regulated tyrosine kinase substrate) acts on MET [HPRD, NCI-PID, SPIKE; PMID 8380735, 12686592, 16227611, 16713569]
19. PTPRJ (Receptor-type tyrosine-protein phosphatase eta) inhibits MET [DEPOD, HINT, HPRD, HPRD-phos, IntAct, Kinexus, NCI-PID, Reactome, SIGNOR, Wang; PMID 12475979, 12370829, 19167335, 15475459]
20. CBLB (E3 ubiquitin-protein ligase CBL-B) inhibits MET [ACSN, LMPID, Wang; PMID 10514377, 17635922, 15123609]
21. CBLC (E3 ubiquitin-protein ligase CBL-C) inhibits MET [ACSN, Wang; PMID 10514377, 17635922]
22. CTNNB1 (Catenin beta-1) inhibits MET [HPRD, InnateDB, Wang; PMID 11929826, 16909210]
23. DCN (Decorin) acts on MET [CellCall, CellTalkDB, Fantom5, ICELLNET, KEGG, Ramilowski2015, connectomeDB2020, iTALK, talklr; PMID 10942781, 19433454]
24. EGF (Pro-epidermal growth factor) activates MET [BEL-Large-Corpus, REACH, Wang; PMID 17081983, 20178463]
25. PLCG1 (1-phosphatidylinositol 4,5-bisphosphate phosphodiesterase gamma-1) inhibits MET [HPRD, Wang; PMID 7513258, 8662733]
26. PTPRB (Receptor-type tyrosine-protein phosphatase beta) inhibits MET [DEPOD, HPRD, SIGNOR; PMID 21454675, 16101282]
27. ADAM10 (Disintegrin and metalloproteinase domain-containing protein 10) acts on MET [CellTalkDB; PMID 22689693]
28. ADAM17 (Disintegrin and metalloproteinase domain-containing protein 17) acts on MET [CellTalkDB; PMID 22689693]
29. CDH1 (Cadherin-1) inhibits MET [InnateDB, Wang; PMID 16909210]
30. DAPK3 (Death-associated protein kinase 3) acts on MET [HPRD, PhosphoPoint; PMID 15546961]
31. LRIG1 (Leucine-rich repeats and immunoglobulin-like domains protein 1) acts on MET [BioGRID, CellTalkDB; PMID 17178829]
32. MAPK1 (Mitogen-activated protein kinase 1) inhibits MET [NCI-PID, Wang; PMID 11445578]
33. MAPK3 (Mitogen-activated protein kinase 3) inhibits MET [NCI-PID, Wang; PMID 11445578]
34. MECP2 (Methyl-CpG-binding protein 2) inhibits MET [SIGNOR; PMID 24150225]
35. PTPN2 (Tyrosine-protein phosphatase non-receptor type 2) inhibits MET [DEPOD, NCI-PID, Reactome, SIGNOR, Wang; PMID 18819921]
36. PTPRF (Receptor-type tyrosine-protein phosphatase F) acts on MET [DEPOD; PMID 16415345]
37. PTPRG (Receptor-type tyrosine-protein phosphatase gamma) inhibits MET [SIGNOR; PMID 25624455]
38. SEMA4D (Semaphorin-4D) activates MET [CellTalkDB, Fantom5, HPMR, Ramilowski2015, STRING, Wang, connectomeDB2020, iTALK; PMID 12198496]
39. SEMA5A (Semaphorin-5A) activates MET [CellTalkDB, Fantom5, HPMR, Ramilowski2015, Wang, connectomeDB2020, iTALK; PMID 15218527]
40. TIMP3 (Metalloproteinase inhibitor 3) acts on MET [CellTalkDB; PMID 11228164]
41. TP53 (Cellular tumor antigen p53) activates MET [SPIKE, Wang; PMID 18431400]
42. USP8 (Ubiquitin carboxyl-terminal hydrolase 8) inhibits MET [SIGNOR; PMID 16520378]
43. Signalling regulators without a cited paper, each activates MET: AR, CD82, FGF1, FGF10, FGF11, FGF12, FGF13, FGF14, FGF16, FGF17, FGF18, FGF19, FGF2, FGF20, FGF21, FGF22, FGF23, FGF3, FGF4, FGF5, FGF6, FGF7, FGF8, FGF9, IGF1, IL6, PAX3, PDGFA, PDGFB, PDGFC, PDGFD, PGF, SMYD3, TGFB1, VEGFA, VEGFB, VEGFC, VEGFD [Wang]
44. Signalling regulators without a cited paper, each acts on MET: BMX [HPRD, PhosphoSite, iPTMnet, phosphoELM]; FER, PRKG2 [PhosphoSite]
45. Signalling regulators without a cited paper, each inhibits MET: CTNNA1, CTNND1, IL32, ITCH, MDM2, NEDD4, NEDD4L, PTPN13, RB1, RNF41, SMURF1, SMURF2, TRAF6, WWP1 [Wang]
46. SP1 (Transcription factor Sp1) activates (majority of sources) or inhibits MET [DoRothEA-A, ExTRI, ReMap, RegNetwork, SIGNOR, TFactS, TRED, TRRD, TRRUST, DoRothEA confidence A; PMID 11910354, 12473536, 15067326, 17283128, 21831840, 9223667]
47. MITF (Microphthalmia-associated transcription factor) induces transcription of MET [ExTRI, GEREDB, PAZAR, ReMap, TFactS, TRRUST, DoRothEA confidence A; PMID 17371876, 19067971, 1999537, 20067553, 20068147]
48. AR (Androgen receptor) represses transcription of MET [ExTRI, GEREDB, HTRIdb; PMID 17283128, 20946682, 20610535]
49. ETS1 (Protein C-ets-1) induces transcription of MET [ExTRI, GEREDB, NTNU.Curated, RegNetwork, TFactS, TRED, TRRD, DoRothEA confidence A; PMID 11857377, 18181172, 8934537]
50. HIF1A (Hypoxia-inducible factor 1-alpha) induces transcription of MET [DoRothEA-A, ExTRI, HTRI, HTRIdb, TFe, TRRUST, DoRothEA confidence A; PMID 16099863, 17028975]
51. NFKB1 complex induces transcription of MET [ExTRI, SIGNOR; PMID 10514481, 19530226]
52. NFKB1+NFKB2 complex induces transcription of MET [ExTRI, SIGNOR; PMID 10514481, 19530226]
53. NFKB1+REL complex induces transcription of MET [ExTRI, SIGNOR; PMID 10514481, 19530226]
54. NFKB1+RELA complex induces transcription of MET [ExTRI, SIGNOR; PMID 10514481, 19530226]
55. NFKB1+RELB complex induces transcription of MET [ExTRI, SIGNOR; PMID 10514481, 19530226]
56. NFKB2 complex induces transcription of MET [ExTRI, SIGNOR; PMID 10514481, 19530226]
57. NFKB2+REL complex induces transcription of MET [ExTRI, SIGNOR; PMID 10514481, 19530226]
58. NFKB2+RELA complex induces transcription of MET [ExTRI, SIGNOR; PMID 10514481, 19530226]
59. NFKB2+RELB complex induces transcription of MET [ExTRI, SIGNOR; PMID 10514481, 19530226]
60. PAX3 (Paired box protein Pax-3) induces transcription of MET [ExTRI, GEREDB, RegNetwork, TRED, TRRUST, DoRothEA confidence A; PMID 20067553, 8633043]
61. PAX5 (Paired box protein Pax-5) induces transcription of MET [GEREDB, TRRUST, DoRothEA confidence D; PMID 19139719, 24628993]
62. REL complex induces transcription of MET [ExTRI, SIGNOR; PMID 10514481, 19530226]
63. RELA complex induces transcription of MET [ExTRI, SIGNOR; PMID 10514481, 19530226]
64. RELA (Transcription factor p65) induces transcription of MET [ExTRI, SIGNOR; PMID 19530226, 20186924]
65. RELA+RELB complex induces transcription of MET [ExTRI, SIGNOR; PMID 10514481, 19530226]
66. RELB complex induces transcription of MET [ExTRI, SIGNOR; PMID 10514481, 19530226]
67. REL+RELA complex induces transcription of MET [ExTRI, SIGNOR; PMID 10514481, 19530226]
68. REL+RELB complex induces transcription of MET [ExTRI, SIGNOR; PMID 10514481, 19530226]
69. YBX1 (Y-box-binding protein 1) induces transcription of MET [ExTRI, TRRUST, DoRothEA confidence D; PMID 19151767, 19648825]
70. CTNNB1 (Catenin beta-1) induces transcription of MET [TFactS; PMID 12234972]
71. FOXP2 (Forkhead box protein P2) represses transcription of MET [ExTRI, HOCOMOCO, SIGNOR, TRRUST, DoRothEA confidence A; PMID 21832174]
72. JUN (Transcription factor Jun) induces transcription of MET [ExTRI, ReMap, RegNetwork, TFactS, TRED, DoRothEA confidence B; PMID 20862675]
73. MACC1 (Metastasis-associated in colon cancer protein 1) induces transcription of MET [SIGNOR; PMID 19098908]
74. MYC (Myc proto-oncogene protein) induces transcription of MET [DoRothEA-A, HTRI, HTRIdb, RegNetwork, TRED, DoRothEA confidence A; PMID 12695333]
75. NKX2-1 (Homeobox protein Nkx-2.1) represses transcription of MET [Pavlidis2021; PMID 22242187]
76. PAX6 (Paired box protein Pax-6) induces transcription of MET [ExTRI, Pavlidis2021, ReMap, TRRUST, DoRothEA confidence A; PMID 19651775]
77. SMAD2 (SMAD family member 2) induces transcription of MET [TFactS; PMID 15339794]
78. SMAD3 (SMAD family member 3) induces transcription of MET [ARACNe-GTEx, ReMap, TFactS, DoRothEA confidence A; PMID 15339794]
79. SMAD4 (SMAD family member 4) induces transcription of MET [HOCOMOCO, TFactS, DoRothEA confidence A; PMID 15339794]
80. SMAD7 (SMAD family member 7) induces transcription of MET [TFactS, TRRUST; PMID 15339794]
81. STAT1 (Signal transducer and activator of transcription 1-alpha/beta) induces transcription of MET [DoRothEA-A, PAZAR, RegNetwork, TRED, DoRothEA confidence A; PMID 17558387]
82. TP53 (Cellular tumor antigen p53) represses transcription of MET [DoRothEA-reviews, ExTRI, TRRUST, DoRothEA confidence A; PMID 21831840]
83. hsa-miR-34a targets the mRNA of MET [miRTarBase, miRecords; PMID 18834857, 19006648, 19029026, 19461653, 19773441, 20309880, 22159222, 22457788, 23970470, 26238271, 26313360, 27513895]
84. hsa-miR-34c-5p targets the mRNA of MET [miRTarBase; PMID 19461653, 20198305, 20924086, 22419847, 23922103, 26795575]
85. hsa-miR-1-3p targets the mRNA of MET [miR2Disease, miRDeathDB, miRTarBase, miRecords, ncRDeathDB; PMID 18818206, 18593903, 19710019, 25874496, 27247259]
86. hsa-miR-199a* targets the mRNA of MET [miR2Disease, miRTarBase, ncRDeathDB; PMID 18456660, 24810336, 26051997, 20501828]
87. hsa-miR-206 targets the mRNA of MET [miR2Disease, miRTarBase, miRecords; PMID 19620785, 19710019, 20388878, 26186594]
88. hsa-miR-23b-3p targets the mRNA of MET [miRTarBase, miRecords; PMID 19490101, 25405368, 28077801]
89. hsa-miR-31 targets the mRNA of MET [miRTarBase; PMID 22948084, 23552883, 23553486]
90. hsa-miR-34b-3p targets the mRNA of MET [miRTarBase, ncRDeathDB; PMID 20924086, 22419847, 33300049]
91. hsa-miR-449 targets the mRNA of MET [miRTarBase, ncRDeathDB; PMID 21418558, 23734217, 26471185]
92. hsa-miR-130a targets the mRNA of MET [miRDeathDB, ncRDeathDB; PMID 21706050, 24606471]
93. hsa-miR-130a-5p targets the mRNA of MET [miRDeathDB, ncRDeathDB; PMID 21706050, 24606471]
94. hsa-miR-144-3p targets the mRNA of MET [miRTarBase; PMID 25927670, 26250785]
95. hsa-miR-34b;hsa-miR-34b* targets the mRNA of MET [miRTarBase, ncRDeathDB; PMID 19461653, 22419847]
96. hsa-miR-409-3p targets the mRNA of MET [miRTarBase, ncRDeathDB; PMID 23820886, 25278243]
97. hsa-miR-1-5p targets the mRNA of MET [ncRDeathDB; PMID 18593903]
98. hsa-miR-101-3p targets the mRNA of MET [miRTarBase; PMID 23618864]
99. hsa-miR-128a targets the mRNA of MET [miRTarBase; PMID 35252056]
100. hsa-miR-133b targets the mRNA of MET [miRTarBase; PMID 24391788]
101. hsa-miR-139 targets the mRNA of MET [miRTarBase; PMID 26497851]
102. hsa-miR-148a targets the mRNA of MET [miRTarBase; PMID 24013226]
103. hsa-miR-152-3p targets the mRNA of MET [miRDeathDB; PMID 21868754]
104. hsa-miR-198 targets the mRNA of MET [miRTarBase; PMID 21658389]
105. hsa-miR-203a-3p targets the mRNA of MET [miRTarBase; PMID 34147083]
106. hsa-miR-213;hsa-miR-181a* targets the mRNA of MET [miRTarBase; PMID 38030594]
107. hsa-miR-27a targets the mRNA of MET [miRTarBase; PMID 23650389]
108. hsa-miR-340-5p targets the mRNA of MET [miRTarBase; PMID 21692045]
109. hsa-miR-410-3p targets the mRNA of MET [miRTarBase; PMID 22750473]
110. hsa-miR-433-3p targets the mRNA of MET [miRTarBase; PMID 26844702]
111. hsa-miR-449b-5p targets the mRNA of MET [miRTarBase; PMID 21418558]
112. hsa-miR-449c-5p targets the mRNA of MET [miRTarBase; PMID 26141986]
113. hsa-miR-7515 targets the mRNA of MET [miRTarBase; PMID 23087254]
114. Small molecules without a cited paper, each acts on MET: 10113978, 11626560, 11707110, 123631, 176870, 208908, 25102847, 25141092, 25145656, 25171648, 42611257, 5330286, 71496458 [CancerDrugsDB]
115. Phosphorylation at Thr977 by MET [HPRD, KEA; PMID 17192257, 18691976, 20068231]
116. Phosphorylation at Ser985 by PRKCE [BEL-Large-Corpus, KEA, PhosphoSite, phosphoELM; PMID 15075332, 7925482, 8294430, 94124523, 15212693]; PRKCD [KEA, PhosphoSite, phosphoELM; PMID 15075332, 7925482, 8294430, 94124523]; PRKCA [KEA, PhosphoSite, SIGNOR; PMID 15075332, 17570479, 8294430, 94124523]; PPP2CB [KEA; PMID 15075332]; PRKCZ [KEA; PMID 15075332]; PRKG2 [PhosphoSite]
117. Phosphorylation at Ser988 by MET [HPRD, KEA; PMID 17192257, 18452278, 18669648, 18691976, 20068231]
118. Phosphorylation at Ser990 by MET [HPRD, KEA; PMID 17192257, 18452278, 18669648, 18691976]
119. Phosphorylation at Thr995 by MET [HPRD, PhosphoSite, phosphoELM]
120. Phosphorylation at Ser1003 by PRKCD [HPRD, PhosphoSite, phosphoELM]; PRKCE [HPRD, PhosphoSite, phosphoELM]; PRKCA [HPRD, PhosphoSite, phosphoELM]; PRKCB [HPRD, PhosphoSite, phosphoELM]; PRKCG [HPRD, PhosphoSite, phosphoELM]
121. Dephosphorylation at Tyr1003 by PTPRG [SIGNOR; PMID 25624455]
122. Phosphorylation at Tyr1003 by MET [KEA; PMID 15475459]; PTPRG [SIGNOR; PMID 25624455]
123. Phosphorylation at Ser1006 by MET [HPRD, PhosphoSite, phosphoELM]
124. Phosphorylation at Ser1008 by MET [HPRD, PhosphoSite, phosphoELM]
125. Phosphorylation at Tyr1230 by MET [KEA, PhosphoSite, phosphoELM; PMID 12475979, 15475459]
126. Dephosphorylation at Tyr1234 by PTPN1 [DEPOD, SIGNOR; PMID 18819921, 16537444]; PTPN2 [DEPOD, SIGNOR; PMID 18819921]
127. Phosphorylation at Tyr1234 by MET [BEL-Large-Corpus, KEA, PhosphoSite, REACH, RLIMS-P, SIGNOR, phosphoELM; PMID 1247597, 15475459, 7961992, 8302603, 15212693, 23859937, 25971889, 27147579]; PTPN1 [NCI-PID, Reactome, SIGNOR; PMID 16537444, 18819921]; PTPN2 [NCI-PID, Reactome, SIGNOR; PMID 18819921]; MST1R [BEL-Large-Corpus, PhosphoSite; PMID 10871856]
128. Dephosphorylation at Tyr1235 by PTPN1 [DEPOD, SIGNOR; PMID 18819921, 16537444]; PTPN2 [DEPOD, SIGNOR; PMID 18819921]
129. Phosphorylation at Tyr1235 by MET [BEL-Large-Corpus, KEA, PhosphoSite, RLIMS-P, SIGNOR, Sparser, phosphoELM; PMID 1247597, 12475979, 15475459, 8302603, 15212693, 15504247, 21423210, 22745804, 25887320, 26801760, 7765452]; PTPN1 [NCI-PID, Reactome, SIGNOR; PMID 16537444, 18819921]; PTPN2 [NCI-PID, Reactome, SIGNOR; PMID 18819921]; BMX [PhosphoSite]; MST1R [PhosphoSite]
130. Phosphorylation at Tyr1248 by MET [HPRD, PhosphoSite, phosphoELM]
131. Phosphorylation at Tyr1252 by MET [HPRD, PhosphoSite, phosphoELM]; MST1R [HPRD, PhosphoSite, phosphoELM]
132. Phosphorylation at Tyr1253 by MET [HPRD, PhosphoSite, phosphoELM]; BMX [HPRD, PhosphoSite, phosphoELM]; MST1R [HPRD, PhosphoSite, phosphoELM]
133. Dephosphorylation at Tyr1349 by PTPRJ [DEPOD, HPRD, SIGNOR; PMID 12475979, 12370829]
134. Phosphorylation at Tyr1349 by MET [BEL-Large-Corpus, KEA, Li2012, PhosphoSite, phosphoELM; PMID 10069803, 12475979, 15475459, 7513258, 7687741, 7708691, 7731718, 9252406, 9444958, 9826708, 15212693]; ABL1 [KEA, PhosphoSite; PMID 10069803, 12475979, 15475459, 7513258, 7687741, 7708691, 7731718, 9252406, 9444958, 9826708]; PTPRJ [KEA, NCI-PID, Reactome, SIGNOR; PMID 15475459, 12475979]; MST1R [BEL-Large-Corpus, PhosphoSite; PMID 10871856]; FER [PhosphoSite]
135. Dephosphorylation at Tyr1356 by PTPRB [DEPOD, SIGNOR; PMID 21454675, 16101282]; PTPRJ [HPRD; PMID 12370829]
136. Phosphorylation at Tyr1356 by MET [BEL-Large-Corpus, KEA, Li2012, PhosphoSite, phosphoELM; PMID 10069803, 12475979, 7513258, 7687741, 7708691, 7731718, 7961992, 8662889, 9252406, 9444958, 9826708, 15212693]; ABL1 [KEA, PhosphoSite; PMID 10069803, 12475979, 7513258, 7687741, 7708691, 7731718, 7961992, 8662889, 9252406, 9444958, 9826708]; PTPRB [SIGNOR; PMID 16101282, 21454675]; MST1R [BEL-Large-Corpus, PhosphoSite; PMID 10871856]
137. Dephosphorylation at Tyr1365 by PTPRJ [DEPOD, SIGNOR; PMID 12475979]
138. Phosphorylation at Tyr1365 by PTPRJ [SIGNOR; PMID 12475979]; MET [PhosphoSite]
139. Phosphorylation at Tyr1367 by MET [HPRD, PhosphoSite, phosphoELM]; ABL1 [HPRD, PhosphoSite, phosphoELM]; MST1R [HPRD, PhosphoSite, phosphoELM]
140. Phosphorylation at Tyr1374 by MET [HPRD, PhosphoSite, phosphoELM]; ABL1 [HPRD, PhosphoSite, phosphoELM]; MST1R [HPRD, PhosphoSite, phosphoELM]
141. Binding partners, no direction known: CSH1 [SPIKE; PMID 7731718]; DDX20 [Cui2007, Wang]; NCOR2 [Cui2007, Wang]; SOCS1 [HINT, Lit-BM-17; PMID 25728680, 24728074]

Intercellular roles and location: adhesion, cell adhesion, cell surface, extracellular, intracellular, plasma membrane, plasma membrane transmembrane, receptor, secreted, transmembrane, transmembrane predicted
SIGNOR pathways: GPCR_HCC; Hepatocellular Tumor; Prostate Cancer; Rhabdomyosarcoma
NetPath pathways: Alpha6 Beta4 Integrin; Epidermal growth factor receptor (EGFR)
SignaLink pathways: Receptor tyrosine kinase